MNXR120547: reaction in the MetaNetX namespace

Reaction: NADH (MNXM10) + 4-Hydroxyisophthalic acid (MNXM37537) = 3-formyl-4-hydroxybenzoate (MNXM164226) + NAD(+) (MNXM8) + H2O (WATER)
Mass and charge balanced.
Compounds:
- NADH (MNXM10; chebi:57945), C21H27N7O14P2, charge -2, SMILES NC(=O)C1=CN([C@@H]2O[C@H](COP(=O)([O-])OP(=O)([O-])OC[C@H]3O[C@@H](N4C=NC5=C4N=CN=C5N)[C@H](O)[C@@H]3O)[C@@H](O)[C@H]2O)C=CC1
- 4-Hydroxyisophthalic acid (MNXM37537; chebi:229985), C8H6O5, charge 0, SMILES O=C(O)C1=CC=C(O)C(C(=O)O)=C1
- 3-formyl-4-hydroxybenzoate (MNXM164226; metacycM:CPD-18292), C8H5O4, charge -1, SMILES O=CC1=CC(C(=O)[O-])=CC=C1O
- NAD(+) (MNXM8; chebi:57540), C21H26N7O14P2, charge -1, SMILES NC(=O)C1=CC=C[N+]([C@@H]2O[C@H](COP(=O)([O-])OP(=O)([O-])OC[C@H]3O[C@@H](N4C=NC5=C4N=CN=C5N)[C@H](O)[C@@H]3O)[C@@H](O)[C@H]2O)=C1
- H2O (WATER; mnx:WATER), H2O, charge 0, SMILES [H]O[H]
EC numbers: 1.2.1

The same reaction in each source database:
- MetaCyc RXN-16973: 3-formyl-4-hydroxybenzoate + NAD+ + H2O => 4-hydroxyisophthalate + NADH + 2 H+
- ModelSEED rxn44529: H2O + NAD + 3-formyl-4-hydroxybenzoate = NADH + 2 H+ + 4-hydroxyisophthalate
